Data on one enzyme class from the literature (BRENDA) (part 25 of 31)

Application (continued):
- medicine (nonreceptor tyrosine kinase c-Abl phosphorylates tyrosine 143 of parkin, which encodes a ubiquitin E3 ligase, related to autosomal recessive Parkinson disease. Phosphorylation inhibits parkins ubiquitin E3 ligase activity and protective function. Tyrosine phosphorylation of parkin by c-Abl is a major posttranslational modification that inhibits parkin function, possibly contributing to pathogenesis of sporadic Parkinson's disease); Homo sapiens [Ko 2010]
- medicine (over-expression of Eph receptors on cancer cells is able to confer tumourigenic phenotypes such as proliferation and invasion, EphB4 could be a target for therapeutic intervention); Mammalia [Bardelle 2008]
- medicine (overexpressed or activated Src is present in a high percentage of tumours, Src has therefore been an target for the development of anti-cancer therapies); Homo sapiens [Sandilands 2008]
- medicine (protein tyrosine kinase inhibitors represent emerging therapeutics for cancer chemoprevention); Homo sapiens [Lin 2008a]
- medicine (spleen tyrosine kinase is involved in the activation of cells implicated in allergic or autoimmune diseases and certain cancers, inhibitors may prove to be effective in treating diseases where Syk activity is increased or deregulated); Homo sapiens [Li 2009]
- medicine (the Brk kinase is a potential therapeutic target in lymphomas); Homo sapiens [Kasprzycka 2006]
- medicine (the activated c-Abl tyrosine kinase plays an important role in malignant solid tumors of lung and breast, mutant forms are involved in hematopoietic malignancies such as chronic myeloid leukemia, CML); Homo sapiens [Lin 2008b]
- medicine (the importance of de-regulated c-Abl cytoplasmic signalling in solid tumours is discussed); Homo sapiens [Sirvent 2008]
- medicine (the results have important implications for the design of therapeutics targeted against specific cytokines and their regulators in inflammatory disease); Homo sapiens [Palmer 2008]
- pharmacology (ABL protein tyrosine kinase is a target for treatment of chronic myeloid leukemia with imatinib mesylate, synergistic with AG-490, an inhibitor of JAK2 tyrosine kinase signaling); Homo sapiens [Anastasiadou 2003]
- pharmacology (PTKS are key targets for anticancer drug discovery); Homo sapiens [Lin 2005b]
- pharmacology (non-receptor PTKs are targets for inhibitors as anticancer agents); Homo sapiens [Hollosy 2004]
- pharmacology (targeting these Abl-dependent signalling cascades may be of therapeutic value in breast cancers where Src-like function is important); Homo sapiens [Sirvent 2007]
- pharmacology (the enzyme is a pharmaceutical target for inhibitors in therapy of acute inflammatory responses, e.g. acute lung injury, ischemic brain injury, brain injury, spinal cord compression, stroke, and myocardial infarction, detailed overview); Mus musculus, Homo sapiens, Rattus norvegicus [Okutani 2006]
- synthesis (a silent mutation at residue Ile229 changing the rare codon ATA in Escherichia coli to codon ATT or ATC allows for the fast expression and the purification of the unphosphorylated and phosphorylated kinase domains); Homo sapiens [Yang 2010]
- synthesis (expression and a two-step purification procedure for the doubly tagged full-length expression construct, H6-FL-TYK-2-FLAG. In the presence of ATP and a peptide substrate, H6-FL-TYK-2-FLAG shows a marked lag in phosphopeptide product formation, while the wild-type shows no such lag. The lag can be eliminated by ATP pretreatment. The potencies of several nanomolar inhibitors are similar for TYK-2 KD and H6-FL-TYK-2-FLAG. However, these same inhibitors are about 1000 times less potent inhibiting the autophosphorylation of H6-FL-TYK-2-FLAG than they are inhibiting the phosphorylation of a peptide substrate modeled after the activation loop sequence of wild-type TYK-2); Homo sapiens [Emmons 2012]

Enzyme: EC 2.7.10.2: non-specific protein-tyrosine kinase.
Names used:
- Btk is a member of the Tec family of protein kinases; Homo sapiens [Doyle 2007]
- Chk belongs to the Src family of PTKs; Homo sapiens [Ayrapetov 2003]
- Csk belongs to the Src kinase family; Homo sapiens [Lin 2005b]
- Fyn is a tyrosine protein kinase of the Src family; Homo sapiens [Crosby 2003]
- JAK2 is a member of the Janus kinase family of PTKs; Homo sapiens [Lucet 2006]
- Lck is a member of the Src non-receptor tyrosine kinase family; Homo sapiens [Mahabeleshwar 2003a]
- Lyn, Hck, and Pyk-2 belong to the Src family of PTKs; Homo sapiens [Piccardoni 2004]
- PTKs of the Src kinase family; Mus musculus [Arnaud 2003]
- Syk belongs to the Syk family of protein tyrosine kinases, Src and Lyn belong to the Src family of protein tyrosine kinases; Homo sapiens [Merciris 2003]
- Syk is a member of the tyrosine kinase family; Homo sapiens [Mahabeleshwar 2003b]
- Syk, Fyn, and Abl belong to the Src family of PTKs; Homo sapiens [Grossmann 2004]
- Tec, Btk, Itk, and Bmx are members of the Tec tyrosine kinase family; Homo sapiens [Nore 2003]
- Yes kinase is a Src-family tyrosine kinase; Danio rerio [Tsai 2005]
- ZAP-70 belongs to the Syk protein tyrosine kinase family; Homo sapiens [Brdicka 2005]
- enzymes belonging to the Src kinase family; Mus musculus [Meyn 2005]
- member of the Src kinase family; Homo sapiens, Rattus norvegicus [Ovrevik 2004]
- non-receptor PTKs are grouped into several families and subfamilies; Homo sapiens [Hollosy 2004]
- the Src kinase family consists of protein kinases c-Src, Fyn, Lck, Yes, Lyn, Hck, Fgr, Blk, and Yrk; Homo sapiens [Chong 2005]
- the Src kinase family contains 11 members, i.e. protein tyrosine kinases Blk, Brk, Fgr, Frk, Fyn, Hck, Lck, Lyn, Src, Srm, and Yes; Homo sapiens [Roskoski 2004]
- the enzyme belongs to the Janus family of tyrosine kinases; Drosophila melanogaster, Mus musculus, Homo sapiens [Wallace 2006, Frenzel 2006]
- the enzyme belongs to the Src subfamily of the protein tyrosine kinase family; Mus musculus, Homo sapiens, Rattus norvegicus [Okutani 2006]
- the enzyme belongs to the Src tyrosine kinase family; Homo sapiens, Pseudomonas aeruginosa [Tang 2007, Kannan 2006]
- the enzyme belongs to the Tec nonreceptor tyrosine kinase family; Homo sapiens [Dinh 2007]
- the enzyme belongs to the nonreceptor protein-tyrosine kinase, PTK, family; Homo sapiens [Gnemmi 2007]
- the enzyme belongs to the protein tyrosine kinase family; Homo sapiens [Angelucci 2007]
- the enzyme is a member of the Src family of tyrosine kinases; Homo sapiens [Liu 2006]
- the enzymes belong to the Src family of kinases; Danio rerio [Lemeer 2007]
- A-Raf proto-oncogene serine/threonine-protein kinase; Mus musculus, Sus scrofa, Homo sapiens, Rattus norvegicus [Kawai 2001, Yasue 1997, Lee 1994b, Mark 1986, Ishikawa 1987b]
- Abelson murine leukemia viral homolog (1) protein; Mus musculus, Homo sapiens [Walz 2008]
- Abelson tyrosine kinase; Homo sapiens [Shimizu 2008]
- Abl; Homo sapiens, Mus musculus [Grossmann 2004, Tanos 2006, Sirvent 2007, Levinson 2012, Hari 2013, Lin 2013, Huang 2015]
- Abl kinase; Homo sapiens [Pisabarro 1998, Hantschel 2007]
- Abl nonreceptor tyrosine kinase; Homo sapiens [Tanos 2006]
- Abl protein tyrosine kinase; Homo sapiens [Gosser 1995, Overduin 1992a, Anastasiadou 2003]
- Abl tyrosine kinase; Abelson leukaemia virus, Homo sapiens [Camara-Artigas 2007, Tanos 2006, Radi 2008, Wang 2008, Deng 2012]
- Abl tyrosine kinase present in 95% of patients with chronic myelogenous leukemia, CML eukaryota [Traxler 2001]
- ABL1; Homo sapiens, Mus musculus [Cortes 2007, Walz 2008, Hill 2011]
- ABL1 tyrosine kinase; Homo sapiens [Chan 2011]
- ABL2; Homo sapiens, Monosiga brevicollis [Shimizu 2008, Aleem 2015]
- ABL2/ARG tyrosine kinase; Homo sapiens [Shimizu 2008]
- ACK1; Homo sapiens [Lin 2012, Gelman 2014]
- activated Cdc42-associated tyrosine kinase 1; Homo sapiens [Lin 2012]
- activin receptor type I; Rattus norvegicus, Homo sapiens, Mus musculus [Tsuchida 1993b, Matsuzaki 1993, He 1993, Ebner 1993]
- activin receptor type II; Mus musculus, Bos taurus, Rattus norvegicus, Homo sapiens, Xenopus laevis [Greenwald 1999, Monteagudo 1996, Ethier 1994, Feng 1993, Shinozaki 1992, Matzuk 1992, Donaldson 1992, Mathews 1991, Kondo 1991]
- activin receptor type IIA; Bos taurus [Monteagudo 1996]
- activin receptor type IIB; Bos taurus, Xenopus laevis, Mus musculus [Ethier 1997, Mathews 1992, Attisano 1992]
- activin X1 receptor; Rattus norvegicus [Tsuchida 1993b]
- ACTR-IIB; Mus musculus [Attisano 1992]
- AKT; Mus musculus, Homo sapiens [Gururajan 2007]
- AL; Homo sapiens [Hollosy 2004]
- ALK; Homo sapiens [Lamant 2003]
- anti-mullerian hormone type II receptor; Rattus norvegicus, Homo sapiens [Teixeira 1999, Masiakos 1999, Teixeira 1996, Baarends 1994]
- APK1; Arabidopsis thaliana [Hirayama 1992]
- ARAF1; Sus scrofa [Yasue 1997]
- ARG; Homo sapiens [Shimizu 2008]
- B cell progenitor kinase; Mus musculus [Tsukada 1993]
- B-Raf proto-oncogene serine/threonine-protein kinase; Homo sapiens [Sithanandam 1990, Stephens 1992]
- Batk; Rattus norvegicus [Kuo 1994]
- BCR-Abl; Homo sapiens [Tauchi 2006]
- Bcr-Abl kinase; Homo sapiens [Nam 1996, Cortes 2007]
- BCR-ABL tyrosine kinase; Homo sapiens [Tauchi 2006]
- BCR/ABL kinase; Mus musculus, Homo sapiens [Anastasiadou 2003]
- Blk; Homo sapiens, Mus musculus, Rattus norvegicus [Roskoski 2004, Okutani 2006]
- BMP type II receptor; Mus musculus [Beppu 1997]
- BMPR-IB; Homo sapiens [Ide 1997]
- BMPR1A; Homo sapiens [Howe 2001]
- Bmx; Homo sapiens [Nore 2003, Semaan 2008]
- Bmx tyrosine kinase; Homo sapiens [Palmer 2008]
- bone morphogenetic protein receptor type IA; Homo sapiens, Mus musculus [Howe 2001, Dewulf 1995, Suzuki 1994b, Koenig 1994, ten Dijke 1993]
- bone morphogenetic protein receptor type IB; Homo sapiens, Mus musculus, Gallus gallus [Ide 1997, ten Dijke 1994, ten Dijke 1993, Sumitomo 1993]
- bone morphogenetic protein receptor type II; Mus musculus [Beppu 1997]
- Breast tumor kinase; Homo sapiens [Mizuguchi 2015]
- breast tumour kinase; Homo sapiens [Aubele 2008]
- Brk; Homo sapiens [Roskoski 2004, Kasprzycka 2006, Aubele 2008, Mizuguchi 2015]
- BRK-1; Mus musculus [Koenig 1994]
- Bruton tyrosine kinase; Mus musculus, Homo sapiens [Bao 2012]

References:
[Traxler 2001] Traxler, P.; Bold, G.; Buchdunger, E.; Caravatti, G.; Furet, P.; Manley, P.; O'Reilly, T.; Wood, J.; Zimmermann, J. Tyrosine kinase inhibitors: from rational design to clinical trials (2001), Med. Res. Rev., 21, 499-512.
[Gosser 1995] Gosser, Y.Q.; Zheng, J.; Overduin, M.; Mayer, B.J.; Cowburn, D. The solution structure of Abl SH3, and its relationship to SH2 in the SH(32) construct (1995), Structure, 3, 1075-1086.
[Nam 1996] Nam, H.J.; Haser, W.G.; Roberts, T.M.; Frederick, C.A. Intramolecular interactions of the regulatory domains of the Bcr-Abl kinase reveal a novel control mechanism (1996), Structure, 4, 1105-1114.
[Overduin 1992a] Overduin, M.; Mayer, B.; Rios, C.B.; Baltimore, D.; Cowburn, D. Secondary structure of Src homology 2 domain of c-Abl by heteronuclear NMR spectroscopy in solution (1992), Proc. Natl. Acad. Sci. USA, 89, 11673-11677.
[Pisabarro 1998] Pisabarro, M.T.; Serrano, L.; Wilmanns, M. Crystal structure of the abl-SH3 domain complexed with a designed high-affinity peptide ligand: implications for SH3-ligand interactions (1998), J. Mol. Biol., 281, 513-521.
[Tsukada 1993] Tsukada, S.; Saffran, D.C.; Rawlings, D.J.; Parolini, O.; Allen, R.C.; Klisak, I.; Sparkes, R.S.; Kubagawa, H.; Mohandas, T.; Quan, S.; et al. Deficient expression of a B cell cytoplasmic tyrosine kinase in human X-linked agammaglobulinemia (1993), Cell, 72, 279-290.
[Kuo 1994] Kuo, S.S.; Moran, P.; Gripp, J.; Armanini, M.; Phillips, H.S.; Goddard, A.; Caras, I.W. Identification and characterization of Batk, a predominantly brain-specific non-receptor protein tyrosine kinase related to Csk (1994), J. Neurosci. Res., 38, 705-715.
[Kawai 2001] Kawai, J.; Shinagawa, A.; Shibata, K.; Yoshino, M.; Itoh, M.; et al. Functional annotation of a full-length mouse cDNA collection (2001), Nature, 409, 685-690.
[Howe 2001] Howe, J.R.; Bair, J.L.; Sayed, M.G.; Anderson, M.E.; Mitros, F.A.; Petersen, G.M.; Velculescu, V.E.; Traverso, G.; Vogelstein, B. Germline mutations of the gene encoding bone morphogenetic protein receptor 1A in juvenile polyposis (2001), Nat. Genet., 28, 184-187.
[Teixeira 1999] Teixeira, J.; Kehas, D.J.; Antun, R.; Donahoe, P.K. Transcriptional regulation of the rat Mullerian inhibiting substance type II receptor in rodent Leydig cells (1999), Proc. Natl. Acad. Sci. USA, 96, 13831-13838.
[Masiakos 1999] Masiakos, P.T.; MacLaughlin, D.T.; Maheswaran, S.; Teixeira, J.; Fuller, A.F., Jr.; Shah, P.C.; Kehas, D.J.; Kenneally, M.K.; Dombkowski, D.M.; Ha, T.U.; Preffer, F.I.; Donahoe, P.K. Human ovarian cancer, cell lines, and primary ascites cells express the human Mullerian inhibiting substance (MIS) type II receptor, bind, and are responsive to MIS (1999), Clin. Cancer Res., 5, 3488-3499.
[Greenwald 1999] Greenwald, J.; Fischer, W.H.; Vale, W.W.; Choe, S. Three-finger toxin fold for the extracellular ligand-binding domain of the type II activin receptor serine kinase (1999), Nat. Struct. Biol., 6, 18-22.
[Ide 1997] Ide, H.; Katoh, M.; Sasaki, H.; Yoshida, T.; Aoki, K.; Nawa, Y.; Osada, Y.; Sugimura, T.; Terada, M. Cloning of human bone morphogenetic protein type IB receptor (BMPR-IB) and its expression in prostate cancer in comparison with other BMPRs (1997), Oncogene, 14, 1377-1382.
[Ethier 1997] Ethier, J.F.; Lussier, J.G.; Silversides, D.W. Bovine activin receptor type IIB messenger ribonucleic acid displays alternative splicing involving a sequence homologous to Src-homology 3 domain binding sites (1997), Endocrinology, 138, 2425-2434.
[Beppu 1997] Beppu, H.; Minowa, O.; Miyazono, K.; Kawabata, M. cDNA cloning and genomic organization of the mouse BMP type II receptor (1997), Biochem. Biophys. Res. Commun., 235, 499-504.
[Teixeira 1996] Teixeira, J.; He, W.W.; Shah, P.C.; Morikawa, N.; Lee, M.M.; Catlin, E.A.; Hudson, P.L.; Wing, J.; Maclaughlin, D.T.; Donahoe, P.K. Developmental expression of a candidate mullerian inhibiting substance type II receptor (1996), Endocrinology, 137, 160-165.
[Monteagudo 1996] Monteagudo, L.V.; Heriz, A.; Flavin, N.; Rogers, M.; Ennis, S.; Arruga, M.V. Fluorescent in situ localization of the bovine activin receptor type IIA locus on chromosome 2 (2q2.3-2.4) (1996), Mamm. Genome, 7, 869.
[Dewulf 1995] Dewulf, N.; Verschueren, K.; Lonnoy, O.; Moren, A.; Grimsby, S.; Vande Spiegle, K.; Miyazono, K.; Huylebroeck, D.; Ten Dijke, P. Distinct spatial and temporal expression patterns of two type I receptors for bone morphogenetic proteins during mouse embryogenesis (1995), Endocrinology, 136, 2652-2663.
[ten Dijke 1994] ten Dijke, P.; Yamashita, H.; Ichijo, H.; Franzen, P.; Laiho, M.; Miyazono, K.; Heldin, C.H. Characterization of type I receptors for transforming growth factor-beta and activin (1994), Science, 264, 101-104.
[Suzuki 1994b] Suzuki, A.; Thies, R.S.; Yamaji, N.; Song, J.J.; Wozney, J.M.; Murakami, K.; Ueno, N. A truncated bone morphogenetic protein receptor affects dorsal-ventral patterning in the early Xenopus embryo (1994), Proc. Natl. Acad. Sci. USA, 91, 10255-10259.
[Koenig 1994] Koenig, B.B.; Cook, J.S.; Wolsing, D.H.; Ting, J.; Tiesman, J.P.; Correa, P.E.; Olson, C.A.; Pecquet, A.L.; Ventura, F.; Grant, R.A.; et, a. Characterization and cloning of a receptor for BMP-2 and BMP-4 from NIH 3T3 cells (1994), Mol. Cell. Biol., 14, 5961-5974.
[Ethier 1994] Ethier, J.F.; Houde, A.; Lussier, J.G.; Silversides, D.W. Bovine activin receptor type II cDNA cloning and tissue expression (1994), Mol. Cell. Endocrinol., 106, 1-8.
[Baarends 1994] Baarends, W.M.; van Helmond, M.J.; Post, M.; van der Schoot, P.J.; Hoogerbrugge, J.W.; de Winter, J.P.; Uilenbroek, J.T.; Karels, B.; Wilming, L.G.; Meijers, J.H.; et al. A novel member of the transmembrane serine/threonine kinase receptor family is specifically expressed in the gonads and in mesenchymal cells adjacent to the mullerian duct (1994), Development, 120, 189-197.
[Tsuchida 1993b] Tsuchida, K.; Mathews, L.S.; Vale, W.W. Cloning and characterization of a transmembrane serine kinase that acts as an activin type I receptor (1993), Proc. Natl. Acad. Sci. USA, 90, 11242-11246.
[ten Dijke 1993] ten Dijke, P.; Ichijo, H.; Franzen, P.; Schulz, P.; Saras, J.; Toyoshima, H.; Heldin, C.H.; Miyazono, K. Activin receptor-like kinases: a novel subclass of cell-surface receptors with predicted serine/threonine kinase activity (1993), Oncogene, 8, 2879-2887.
[Sumitomo 1993] Sumitomo, S.; Saito, T.; Nohno, T. A new receptor protein kinase from chick embryo related to type II receptor for TGF-beta (1993), DNA Seq., 3, 297-302.
[Matsuzaki 1993] Matsuzaki, K.; Xu, J.; Wang, F.; McKeehan, W.L.; Krummen, L.; Kan, M. A widely expressed transmembrane serine/threonine kinase that does not bind activin, inhibin, transforming growth factor beta, or bone morphogenic factor (1993), J. Biol. Chem., 268, 12719-12723.
[He 1993] He, W.W.; Gustafson, M.L.; Hirobe, S.; Donahoe, P.K. Developmental expression of four novel serine/threonine kinase receptors homologous to the activin/transforming growth factor-beta type II receptor family (1993), Dev. Dyn., 196, 133-142.
[Feng 1993] Feng, Z.M.; Madigan, M.B.; Chen, C.L. Expression of type II activin receptor genes in the male and female reproductive tissues of the rat (1993), Endocrinology, 132, 2593-2600.
[Ebner 1993] Ebner, R.; Chen, R.H.; Shum, L.; Lawler, S.; Zioncheck, T.F.; Lee, A.; Lopez, A.R.; Derynck, R. Cloning of a type I TGF-beta receptor and its effect on TGF-beta binding to the type II receptor (1993), Science, 260, 1344-1348.
[Shinozaki 1992] Shinozaki, H.; Ito, I.; Hasegawa, Y.; Nakamura, K.; Igarashi, S.; Nakamura, M.; Miyamoto, K.; Eto, Y.; Ibuki, Y.; Minegishi, T. Cloning and sequencing oa rat type II activin receptor (1992), FEBS Lett., 312, 53-56.
[Matzuk 1992] Matzuk, M.M.; Bradley, A. Cloning of the human activin receptor cDNA reveals high evolutionary conservation (1992), Biochim. Biophys. Acta, 1130, 105-108.
[Mathews 1992] Mathews, L.S.; Vale, W.W.; Kintner, C.R. Cloning of a second type of activin receptor and functional characterization in Xenopus embryos (1992), Science, 255, 1702-1705.
[Donaldson 1992] Donaldson, C.J.; Mathews, L.S.; Vale, W.W. Molecular cloning and binding properties of the human type II activin receptor (1992), Biochem. Biophys. Res. Commun., 184, 310-316.
[Attisano 1992] Attisano, L.; Wrana, J.L.; Cheifetz, S.; Massague, J. Novel activin receptors: distinct genes and alternative mRNA splicing generate a repertoire of serine/threonine kinase receptors (1992), Cell, 68, 97-108.
[Mathews 1991] Mathews, L.S.; Vale, W.W. Expression cloning of an activin receptor, a predicted transmembrane serine kinase (1991), Cell, 65, 973-982.
[Kondo 1991] Kondo, M.; Tashiro, K.; Fujii, G.; Asano, M.; Miyoshi, R.; Yamada, R.; Muramatsu, M.; Shiokawa, K. Activin receptor mRNA is expressed early in Xenopus embryogenesis and the level of the expression affects the body axis formation (1991), Biochem. Biophys. Res. Commun., 181, 684-690.
[Hirayama 1992] Hirayama, T.; Oka, A. Novel protein kinase of Arabidopsis thaliana (APK1) that phosphorylates tyrosine, serine and threonine (1992), Plant Mol. Biol., 20, 653-662.
[Yasue 1997] Yasue, H.; Adams, L.; Ozawa, A.; Hanazono, M.; Li, N.; Lin, Z.H.; Kusumoto, H. Assignment of ARAF1 to porcine chromosome Xp11.2-p13 by fluorescence in situ hybridization (1997), Mamm. Genome, 8, 457-458.
[Lee 1994b] Lee, J.E.; Beck, T.W.; Brennscheidt, U.; DeGennaro, L.J.; Rapp, U.R. The complete sequence and promoter activity of the human A-raf-1 gene (ARAF1) (1994), Genomics, 20, 43-55.
[Mark 1986] Mark, G.E.; Seeley, T.W.; Shows, T.B.; Mountz, J.D. Pks, a raf-related sequence in humans (1986), Proc. Natl. Acad. Sci. USA, 83, 6312-6316.
[Ishikawa 1987b] Ishikawa, F.; Takaku, F.; Nagao, M.; Sugimura, T. The complete primary structure of the rat A-raf cDNA coding region: conservation of the putative regulatory regions present in rat c-raf (1987), Oncogene Res., 1, 243-253.
[Sithanandam 1990] Sithanandam, G.; Kolch, W.; Duh, F.M.; Rapp, U.R. Complete coding sequence of a human B-raf cDNA and detection of B-raf protein kinase with isozyme specific antibodies (1990), Oncogene, 5, 1775-1780.
[Stephens 1992] Stephens, R.M.; Sithanandam, G.; Copeland, T.D.; Kaplan, D.R.; Rapp, U.R.; Morrison, D.K. 95-Kilodalton B-Raf serine/threonine kinase: identification of the protein and its major autophosphorylation site (1992), Mol. Cell. Biol., 12, 3733-3742.
[Roskoski 2004] Roskoski, R.Jr. Src protein-tyrosine kinase structure and regulation (2004), Biochem. Biophys. Res. Commun., 324, 1155-1164.
[Piccardoni 2004] Piccardoni, P.; Manarini, S.; Federico, L.; Bagoly, Z.; Pecce, R.; Martelli, N.; Piccoli, A.; Totani, L.; Cerletti, C.; Evangelista, V. SRC-dependent outside-in signalling is a key step in the process of autoregulation of beta2 integrins in polymorphonuclear cells (2004), Biochem. J., 380, 57-65.
[Nore 2003] Nore, B.F.; Mattsson, P.T.; Antonsson, P.; Backesjo, C.M.; Westlund, A.; Lennartsson, J.; Hansson, H.; Low, P.; Ronnstrand, L.; Smith, C.I. Identification of phosphorylation sites within the SH3 domains of Tec family tyrosine kinases (2003), Biochim. Biophys. Acta, 1645, 123-132.
[Chong 2005] Chong, Y.P.; Ia, K.K.; Mulhern, T.D.; Cheng, H.C. Endogenous and synthetic inhibitors of the Src-family protein tyrosine kinases (2005), Biochim. Biophys. Acta, 1754, 210-220.
[Lucet 2006] Lucet, I.S.; Fantino, E.; Styles, M.; Bamert, R.; Patel, O.; Broughton, S.E.; Walter, M.; Burns, C.J.; Treutlein, H.; Wilks, A.F.; Rossjohn, J. The structural basis of Janus kinase 2 inhibition by a potent and specific pan-Janus kinase inhibitor (2006), Blood, 107, 176-183.
[Lin 2005b] Lin, X.; Ayrapetov, M.K.; Sun, G. Characterization of the interactions between the active site of a protein tyrosine kinase and a divalent metal activator (2005), BMC Biochem., 6, 25.
[Hollosy 2004] Hollosy, F.; Keri, G. Plant-derived protein tyrosine kinase inhibitors as anticancer agents (2004), Curr. Med. Chem. Anticancer Agents, 4, 173-197.
[Anastasiadou 2003] Anastasiadou, E.; Schwaller, J. Role of constitutively activated protein tyrosine kinases in malignant myeloproliferative disorders: an update (2003), Curr. Opin. Hematol., 10, 40-48.
[Tsai 2005] Tsai, W.B.; Zhang, X.; Sharma, D.; Wu, W.; Kinsey, W.H. Role of Yes kinase during early zebrafish development (2005), Dev. Biol., 277, 129-141.
[Grossmann 2004] Grossmann, A.H.; Kolibaba, K.S.; Willis, S.G.; Corbin, A.S.; Langdon, W.S.; Deininger, M.W.; Druker, B.J. Catalytic domains of tyrosine kinases determine the phosphorylation sites within c-Cbl (2004), FEBS Lett., 577, 555-562.
[Lamant 2003] Lamant, L.; Gascoyne, R.D.; Duplantier, M.M.; Armstrong, F.; Raghab, A.; Chhanabhai, M.; Rajcan-Separovic, E.; Raghab, J.; Delsol, G.; Espinos, E. Non-muscle myosin heavy chain (MYH9): a new partner fused to ALK in anaplastic large cell lymphoma (2003), Genes Chromosomes Cancer, 37, 427-432.
[Crosby 2003] Crosby, D.; Poole, A.W. Physical and functional interaction between protein kinase C delta and Fyn tyrosine kinase in human platelets (2003), J. Biol. Chem., 278, 24533-24541.
[Mahabeleshwar 2003a] Mahabeleshwar, G.H.; Kundu, G.C. Tyrosine kinase p56lck regulates cell motility and nuclear factor kappaB-mediated secretion of urokinase type plasminogen activator through tyrosine phosphorylation of IkappaBalpha following hypoxia/reoxygenation (2003), J. Biol. Chem., 278, 52598-52612.
[Mahabeleshwar 2003b] Mahabeleshwar, G.H.; Kundu, G.C. Syk, a protein-tyrosine kinase, suppresses the cell motility and nuclear factor kappa B-mediated secretion of urokinase type plasminogen activator by inhibiting the phosphatidylinositol 3'-kinase activity in breast cancer cells (2003), J. Biol. Chem., 278, 6209-6221.
[Arnaud 2003] Arnaud, L.; Ballif, B.A.; Cooper, J.A. Regulation of protein tyrosine kinase signaling by substrate degradation during brain development (2003), Mol. Cell. Biol., 23, 9293-9302.
[Brdicka 2005] Brdicka, T.; Kadlecek, T.A.; Roose, J.P.; Pastuszak, A.W.; Weiss, A. Intramolecular regulatory switch in ZAP-70: analogy with receptor tyrosine kinases (2005), Mol. Cell. Biol., 25, 4924-4933.
[Meyn 2005] Meyn, M.A., 3rd; Schreiner, S.J.; Dumitrescu, T.P.; Nau, G.J.; Smithgall, T.E. Src family kinase activity is required for murine embryonic stem cell growth and differentiation (2005), Mol. Pharmacol., 68, 1320-1330.
[Merciris 2003] Merciris, P.; Claussen, W.J.; Joiner, C.H.; Giraud, F. Regulation of K-Cl cotransport by Syk and Src protein tyrosine kinases in deoxygenated sickle cells (2003), Pflugers Arch., 446, 232-238.
[Ayrapetov 2003] Ayrapetov, M.K.; Lee, S.; Sun, G. Expression, purification, and biochemical characterization of Chk, a soluble protein tyrosine kinase (2003), Protein Expr. Purif., 29, 148-155.
[Ovrevik 2004] Ovrevik, J.; Lag, M.; Schwarze, P.; Refsnes, M. p38 and Src-ERK1/2 pathways regulate crystalline silica-induced chemokine release in pulmonary epithelial cells (2004), Toxicol. Sci., 81, 480-490.
[Camara-Artigas 2007] Camara-Artigas, A.; Palencia, A.; Martinez, J.C.; Luque, I.; Gavira, J.A.; Garcia-Ruiz, J.M. Crystallization by capillary counter-diffusion and structure determination of the N114A mutant of the SH3 domain of Abl tyrosine kinase complexed with a high-affinity peptide ligand (2007), Acta Crystallogr. Sect. D, 63, 646-652.
[Gnemmi 2007] Gnemmi, I.; Scotti, C.; Cappelletti, D.; Canonico, P.L.; Condorelli, F.; Rosano, C. Expression, purification and preliminary crystallographic studies on the catalytic region of the nonreceptor tyrosine kinase Fes (2007), Acta Crystallogr. Sect. F, 63, 18-20.
[Kasprzycka 2006] Kasprzycka, M.; Majewski, M.; Wang, Z.J.; Ptasznik, A.; Wysocka, M.; Zhang, Q.; Marzec, M.; Gimotty, P.; Crompton, M.R.; Wasik, M.A. Expression and oncogenic role of Brk (PTK6/Sik) protein tyrosine kinase in lymphocytes (2006), Am. J. Pathol., 168, 1631-1641.
[Okutani 2006] Okutani, D.; Lodyga, M.; Han, B.; Liu, M. Src protein tyrosine kinase family and acute inflammatory responses (2006), Am. J. Physiol. Lung Cell Mol. Physiol., 291, L129-L141.
[Cortes 2007] Cortes, J.; Jabbour, E.; Kantarjian, H.; Yin, C.C.; Shan, J.; Obrien, S.; Garcia-Manero, G.; Giles, F.; Breeden, M.; Reeves, N.; Wierda, W.G.; Jones, D. Dynamics of BCR-ABL kinase domain mutations in chronic myeloid leukemia after sequential treatment with multiple tyrosine kinase inhibitors (2007), Blood, 110, 4005-4011.
[Wallace 2006] Wallace, T.A.; Sayeski, P.P. Jak2 tyrosine kinase: a mediator of both housekeeping and ligand-dependent gene expression? (2006), Cell Biochem. Biophys., 44, 213-222.
[Tang 2007] Tang, X.; Feng, Y.; Ye, K. Src-family tyrosine kinase fyn phosphorylates phosphatidylinositol 3-kinase enhancer-activating Akt, preventing its apoptotic cleavage and promoting cell survival (2007), Cell Death Differ., 14, 368-377.
[Angelucci 2007] Angelucci, A.; Bologna, M. Targeting vascular cell migration as a strategy for blocking angiogenesis: the central role of focal adhesion protein tyrosine kinase family (2007), Curr. Pharm. Des., 13, 2129-2145.
[Frenzel 2006] Frenzel, K.; Wallace, T.A.; McDoom, I.; Xiao, H.D.; Capecchi, M.R.; Bernstein, K.E.; Sayeski, P.P. A functional Jak2 tyrosine kinase domain is essential for mouse development (2006), Exp. Cell Res., 312, 2735-2744.
[Tauchi 2006] Tauchi, T.; Ohyashiki, K. The second generation of BCR-ABL tyrosine kinase inhibitors (2006), Int. J. Hematol., 83, 294-300.
[Liu 2006] Liu, H.; Nakazawa, T.; Tezuka, T.; Yamamoto, T. Physical and functional interaction of Fyn tyrosine kinase with a brain-enriched Rho GTPase-activating protein TCGAP (2006), J. Biol. Chem., 281, 23611-23619.
[Tanos 2006] Tanos, B.; Pendergast, A.M. Abl tyrosine kinase regulates endocytosis of the epidermal growth factor receptor (2006), J. Biol. Chem., 281, 32714-32723.
[Doyle 2007] Doyle, S.L.; Jefferies, C.A.; Feighery, C.; Oneill, L.A. Signaling by Toll-like receptors -8 and -9 requires Brutons tyrosine kinase (2007), J. Biol. Chem., 282, 36953-36960.
[Dinh 2007] Dinh, M.; Grunberger, D.; Ho, H.; Tsing, S.Y.; Shaw, D.; Lee, S.; Barnett, J.; Hill, R.J.; Swinney, D.C.; Bradshaw, J.M. Activation mechanism and steady state kinetics of Brutons tyrosine kinase (2007), J. Biol. Chem., 282, 8768-8776.
[Gururajan 2007] Gururajan, M.; Dasu, T.; Shahidain, S.; Jennings, C.D.; Robertson, D.A.; Rangnekar, V.M.; Bondada, S. Spleen tyrosine kinase (Syk), a novel target of curcumin, is required for B lymphoma growth (2007), J. Immunol., 178, 111-121.
[Sirvent 2007] Sirvent, A.; Boureux, A.; Simon, V.; Leroy, C.; Roche, S. The tyrosine kinase Abl is required for Src-transforming activity in mouse fibroblasts and human breast cancer cells (2007), Oncogene, 26, 7313-7323.
[Lemeer 2007] Lemeer, S.; Jopling, C.; Naji, F.; Ruijtenbeek, R.; Slijper, M.; Heck, A.J.; den Hertog, J. Protein-tyrosine kinase activity profiling in knock down zebrafish embryos (2007), PLoS ONE, 7, 581.
[Hantschel 2007] Hantschel, O.; Rix, U.; Schmidt, U.; Buerckstuemmer, T.; Kneidinger, M.; Schuetze, G.; Colinge, J.; Bennett, K.L.; Ellmeier, W.; Valent, P.; Superti-Furga, G. The Btk tyrosine kinase is a major target of the Bcr-Abl inhibitor dasatinib (2007), Proc. Natl. Acad. Sci. USA, 104, 13283-13288.
[Kannan 2006] Kannan, S.; Audet, A.; Knittel, J.; Mullegama, S.; Gao, G.F.; Wu, M. Src kinase Lyn is crucial for Pseudomonas aeruginosa internalization into lung cells (2006), Eur. J. Immunol., 36, 1739-1752.
[Li 2009] Li, M.; Luraghi, P.; Amour, A.; Qian, X.D.; Carter, P.S.; Clark, C.J.; Deakin, A.; Denyer, J.; Hobbs, C.I.; Surby, M.; Patel, V.K.; Schaefer, E.M. Kinetic assay for characterization of spleen tyrosine kinase activity and inhibition with recombinant kinase and crude cell lysates (2009), Anal. Biochem., 384, 56-67.
[Sirvent 2008] Sirvent, A.; Benistant, C.; Roche, S. Cytoplasmic signalling by the c-Abl tyrosine kinase in normal and cancer cells (2008), Biol. Cell., 100, 617-631.
[Radi 2008] Radi, M.; Crespan, E.; Botta, G.; Falchi, F.; Maga, G.; Manetti, F.; Corradi, V.; Mancini, M.; Santucci, M.A.; Schenone, S.; Botta, M. Discovery and SAR of 1,3,4-thiadiazole derivatives as potent Abl tyrosine kinase inhibitors and cytodifferentiating agents (2008), Bioorg. Med. Chem. Lett., 18, 1207-1211.
[Bardelle 2008] Bardelle, C.; Cross, D.; Davenport, S.; Kettle, J.G.; Ko, E.J.; Leach, A.G.; Mortlock, A.; Read, J.; Roberts, N.J.; Robins, P.; Williams, E.J. Inhibitors of the tyrosine kinase EphB4. Part 1: Structure-based design and optimization of a series of 2,4-bis-anilinopyrimidines (2008), Bioorg. Med. Chem. Lett., 18, 2776-2780.
[Wang 2008] Wang, Y.; Shakespeare, W.C.; Huang, W.S.; Sundaramoorthi, R.; Lentini, S.; Das, S.; Liu, S.; Banda, G.; Wen, D.; Zhu, X.; Xu, Q.; Keats, J.; Wang, F.; Wardwell, S.; Ning, Y.; Snodgrass, J.T.; Broudy, M.I.; Russian, K.; Dalgarno, D.; Clackson, T.; Sawyer, T.K. Novel N9-arenethenyl purines as potent dual Src/Abl tyrosine kinase inhibitors (2008), Bioorg. Med. Chem. Lett., 18, 4907-4912.
[Palmer 2008] Palmer, C.D.; Mutch, B.E.; Workman, S.; McDaid, J.P.; Horwood, N.J.; Foxwell, B.M. Bmx tyrosine kinase regulates TLR4-induced IL-6 production in human macrophages independently of p38 MAPK and NFkappaB activity (2008), Blood, 111, 1781-1788.
[Aubele 2008] Aubele, M.; Walch, A.K.; Ludyga, N.; Braselmann, H.; Atkinson, M.J.; Luber, B.; Auer, G.; Tapio, S.; Cooke, T.; Bartlett, J.M. Prognostic value of protein tyrosine kinase 6 (PTK6) for long-term survival of breast cancer patients (2008), Br. J. Cancer, 99, 1089-1095.
[Shimizu 2008] Shimizu, A.; Mammoto, A.; Italiano, J.E.; Pravda, E.; Dudley, A.C.; Ingber, D.E.; Klagsbrun, M. ABL2/ARG tyrosine kinase mediates SEMA3F-induced RhoA inactivation and cytoskeleton collapse in human glioma cells (2008), J. Biol. Chem., 283, 27230-27238.
[Semaan 2008] Semaan, N.; Alsaleh, G.; Gottenberg, J.E.; Wachsmann, D.; Sibilia, J. Etk/BMX, a Btk family tyrosine kinase, and Mal contribute to the cross-talk between MyD88 and FAK pathways (2008), J. Immunol., 180, 3485-3491.
[Lin 2008a] Lin, L.G.; Xie, H.; Li, H.L.; Tong, L.J.; Tang, C.P.; Ke, C.Q.; Liu, Q.F.; Lin, L.P.; Geng, M.Y.; Jiang, H.; Zhao, W.M.; Ding, J.; Ye, Y. Naturally occurring homoisoflavonoids function as potent protein tyrosine kinase inhibitors by c-Src-based high-throughput screening (2008), J. Med. Chem., 51, 4419-4429.
[Lin 2008b] Lin, J.; Arlinghaus, R. Activated c-Abl tyrosine kinase in malignant solid tumors (2008), Oncogene, 27, 4385-4391.
[Sandilands 2008] Sandilands, E.; Frame, M.C. Endosomal trafficking of Src tyrosine kinase (2008), Trends Cell Biol., 18, 322-329.
[Walz 2008] Walz, C.; Cross, N.C.; Van Etten, R.A.; Reiter, A. Comparison of mutated ABL1 and JAK2 as oncogenes and drug targets in myeloproliferative disorders (2008), Leukemia, 22, 1320-1334.
[Lin 2012] Lin, Q.; Wang, J.; Childress, C.; Yang, W. The activation mechanism of ACK1 (activated Cdc42-associated tyrosine kinase 1) (2012), Biochem. J., 445, 255-264.
[Yang 2010] Yang, X.; Kinoshita, T.; Gouda, M.; Yokota, K.; Tada, T. A silent mutation made possible efficient production of active human Frk tyrosine kinase in Escherichia coli (2010), Biosci. Biotechnol. Biochem., 74, 125-128.
[Chan 2011] Chan, W.; Wise, S.; Kaufman, M.; Ahn, Y.; Ensinger, C.; Haack, T.; Hood, M.; Jones, J.; Lord, J.; Lu, W.; Miller, D.; Patt, W.; Smith, B.; Petillo, P.; Rutkoski, T.; Telikepalli, H.; Vogeti, L.; Yao, T.; Chun, L.; Clark, R.; Evangelista, P.; Gavrilescu, L Conformational control inhibition of the BCR-ABL1 tyrosine kinase, including the gatekeeper T315I mutant, by the switch-control inhibitor DCC-2036 (2011), Cancer Cell, 19, 556-568.
[Deng 2012] Deng, Y.; Couch, B.; Koleske, A.; Turk, B. A Peptide photoaffinity probe specific for the active conformation of the Abl tyrosine kinase (2012), ChemBioChem, 13, 2510-2512.
[Bao 2012] Bao, Y.; Zheng, J.; Han, C.; Jin, J.; Han, H.; Liu, Y.; Lau, Y.; Tu, W.; Cao, X. Tyrosine kinase Btk is required for NK cell activation (2012), J. Biol. Chem., 287, 23769-23778.
[Hill 2011] Hill, Z.B.; Perera, B.G.; Maly, D.J. Bivalent inhibitors of the tyrosine kinases ABL and SRC: determinants of potency and selectivity (2011), Mol. Biosyst., 7, 447-456.
[Levinson 2012] Levinson, N.; Boxer, S. Structural and spectroscopic analysis of the kinase inhibitor bosutinib and an isomer of bosutinib binding to the Abl tyrosine kinase domain (2012), PLoS ONE, 7, e29828.
[Ko 2010] Ko, H.S.; Lee, Y.; Shin, J.H.; Karuppagounder, S.S.; Gadad, B.S.; Koleske, A.J.; Pletnikova, O.; Troncoso, J.C.; Dawson, V.L.; Dawson, T.M. Phosphorylation by the c-Abl protein tyrosine kinase inhibits parkin's ubiquitination and protective function (2010), Proc. Natl. Acad. Sci. USA, 107, 16691-16696.
[Emmons 2012] Emmons, T.L.; Wrightstone, A.D.; Baima, E.T.; Brown, S.; Sommers, C.D.; Hirsch, J.L.; Pegg, L.E.; Weinberg, R.A.; Fischer, H.D.; Wittwer, A.J.; Tomasselli, A.G. Differential kinetics and inhibition of purified recombinant tyrosine kinase 2 (TYK-2) and its catalytic domain JH-1 (2012), Protein Pept. Lett., 19, 485-491.
[Hari 2013] Hari, S.B.; Perera, B.G.; Ranjitkar, P.; Seeliger, M.A.; Maly, D.J. Conformation-selective inhibitors reveal differences in the activation and phosphate-binding loops of the tyrosine kinases Abl and Src (2013), ACS Chem. Biol., 8, 2734-2743.
[Gelman 2014] Gelman, I.H. Androgen receptor activation in castration-recurrent prostate cancer: the role of Src-family and Ack1 tyrosine kinases (2014), Int. J. Biol. Sci., 10, 620-626.
[Lin 2013] Lin, Y.L.; Roux, B. Computational analysis of the binding specificity of Gleevec to Abl, c-Kit, Lck, and c-Src tyrosine kinases (2013), J. Am. Chem. Soc., 135, 14741-14753.
[Mizuguchi 2015] Mizuguchi, Y.; Specht, S.; Isse, K.; Sasatomi, E.; Lunz, J.G.; Takizawa, T.; Demetris, A.J. Breast tumor kinase/protein tyrosine kinase 6 (Brk/PTK6) activity in normal and neoplastic biliary epithelia (2015), J. Hepatol., 63, 399-407.
[Huang 2015] Huang, Y.; Yoon, M.; Otieno, S.; Lelli, M.; Kriwacki, R. The activity and stability of the intrinsically disordered Cip/Kip protein family are regulated by non-receptor tyrosine kinases (2015), J. Mol. Biol., 427, 371-386.
[Aleem 2015] Aleem, S.U.; Craddock, B.P.; Miller, W.T. Constitutive activity in an ancestral form of Abl tyrosine kinase (2015), PLoS ONE, 10, e0131062.